Implications of ITCH-mediated ubiquitination of SIX1 on CDC27-cyclinB1 signaling in nasopharyngeal carcinoma
Implications of ITCH-mediated ubiquitination of SIX1 on CDC27-cyclinB1 signaling in nasopharyngeal carcinoma. Zehua Lin, et al. Sci Rep. 2024;14(NA). PMC11480102, F11

Schematic diagram of the mechanism of ITCH/SIX1 regulating CDC27/cyclinB1 signaling pathway in NPC

Candidate Homo sapiens genes, from OCR of the figure and alias matching: SIX1, ITCH, CDC27, CCNB1
